Automatic matches of the figure's words to Homo sapiens gene names (unchecked): AASS, ALDH7A1, AADAT, DHTKD1, GCDH, ECHS1, HADH, ACAA2

Caption: (a) Lysine degradation pathway. Enzymes in bold are implicated in human disease. AASS: Alpha-Aminoadipate Semialdehyde Synthase; LKR: Lysine Alpha-Ketoglutarate Reductase; SDH: Saccharopine Dehydrogenase; ALDH7A1: Aldehyde Dehydrogenase Enzyme 7A1; AADAT: Aminoadipate Aminotransferase; DHTKD1: Dehydrogenase E1 and Transketolase Domains-Containing Protein 1; GCDH: Glutaryl-CoA Dehydrogenase; ECHS1: Enoyl-CoA Hydratase, Short-Chain, 1; HADH: Hydroxyacyl-CoA Dehydrogenase, AACA2: Acetyl-CoA Acyltransferase 2. (b) Oxidation pathway of propionyl-CoA. Propionyl-CoA is generated through the catabolism of specific amino acids, including isoleucine, valine, threonine, and methionine, as well as from the oxidation of odd-chain fatty acid cholesterol side chains. The first step in the metabolism of propionyl-CoA involves its carboxylation to form D-methylmalonyl-CoA, a reaction catalyzed by PCC which requires biotin as a cofactor. Subsequently, D-methylmalonyl-CoA is isomerized to L-methylmalonyl-CoA, and then L-methylmalonyl-CoA undergoes a rearrangement to yield succinyl-CoA, which can enter the TCA cycle. This rearrangement is catalyzed by methylmalonyl-CoA mutase and necessitates vitamin B12 as a cofactor. In cases of excess propionyl-CoA, propionyl-CoA may be esterified to carnitine, facilitating its transport out of the mitochondria via the carnitine shuttle. The CACT protein mediates the export of propionylcarnitine while concurrently importing free carnitine. ADP: Adenosine diphosphate; ATP: Adenosine triphosphate, Pi: inorganic phosphate, TCA: tricarboxylic acid; CACT: Carnitine-Acylcarnitine Translocase
Paper: Amino Acid Metabolism in Liver Mitochondria: From Homeostasis to Disease. Ranya Erdal, et al. Metabolites. 2025 Jul;15(7). PMC12300550, F2
Pathway figure: Lysine degradation pathway
